Transport, Outer Membrane in Escherichia coli str. K-12 substr. W3110
Subsystem of iEC1372_W3110, a genome-scale metabolic model of Escherichia coli str. K-12 substr. W3110. It holds 46 reactions and 24 genes.
The model file names no subsystems; reactions are grouped by the subsystem or pathway that their identifiers have in BiGG, VMH, KEGG or MetaCyc, so a group may be only a fragment of its pathway.

1. 1,4-alpha-D-glucan transport via diffusion (extracellular to periplasm) irreversible, EC 2.4.1.161
   1,4-alpha-D-glucan [extracellular space] -> 1,4-alpha-D-glucan [periplasm]
   Genes: lamB [Y7U_RS20980]
   MetaNetX MNXR94694

2. N-acetylneuraminate transport via diffusion (extracellular to periplasm)
   N-Acetylneuraminate [extracellular space] <-> N-Acetylneuraminate [periplasm]
   Genes: Y7U_RS22440 or Y7U_RS04825 or Y7U_RS11575
   Rhea 28994, 28993; MetaNetX MNXR95292

3. Adenosine transport via diffusion (extracellular to periplasm)
   Adenosine [extracellular space] <-> Adenosine [periplasm]
   Genes: Y7U_RS02120
   MetaNetX MNXR95460

4. Adenosylcobalimin transport via ton system (extermal)
   Adenosylcobalamin [extracellular space] + H+ [periplasm] -> Adenosylcobalamin [periplasm] + H+ [cytosol]
   Genes: btuB [Y7U_RS17200] and (Y7U_RS06550 and Y7U_RS15585 and Y7U_RS15590)
   MetaNetX MNXR95472

5. Aerobactin secretion (to extracellular)
   Aerobactin minus Fe3 [periplasm] + H+ [periplasm] -> Aerobactin minus Fe3 [extracellular space] + H+ [cytosol]
   MetaNetX MNXR95929

6. Aerobactin transport via ton system (extracellular)
   Aerobactin [extracellular space] + H+ [periplasm] -> Aerobactin [periplasm] + H+ [cytosol]
   MetaNetX MNXR95930

7. Cob(1)alamin transport via ton system (extermal)
   Cob(I)alamin [extracellular space] + H+ [periplasm] -> Cob(I)alamin [periplasm] + H+ [cytosol]
   Genes: btuB [Y7U_RS17200] and (Y7U_RS06550 and Y7U_RS15585 and Y7U_RS15590)
   MetaNetX MNXR96472

8. Cobinamide transport via ton system (extermal)
   Cobinamide [extracellular space] + H+ [periplasm] -> Cobinamide [periplasm] + H+ [cytosol]
   Genes: btuB [Y7U_RS17200] and (Y7U_RS06550 and Y7U_RS15585 and Y7U_RS15590)
   MetaNetX MNXR96468

9. Copper transport out via proton antiport
   Cu+ [cytosol] + H+ [extracellular space] -> Cu+ [extracellular space] + H+ [cytosol]
   Genes: Y7U_RS02965 and Y7U_RS02970 and Y7U_RS02975 and Y7U_RS02980
   MetaNetX MNXR96953

10. Deoxyadenosine transport via diffusion (extracellular to periplasm)
   Deoxyadenosine [extracellular space] <-> Deoxyadenosine [periplasm]
   Genes: Y7U_RS02120
   MetaNetX MNXR97081

11. Coprogen transport via ton system (extracellular)
   Coprogen [extracellular space] + H+ [periplasm] -> Coprogen [periplasm] + H+ [cytosol]
   Genes: Y7U_RS05750 and (Y7U_RS06550 and Y7U_RS15585 and Y7U_RS15590)
   MetaNetX MNXR96875

12. Deoxycytidine transport via diffusion (extracellular to periplasm)
   Deoxycytidine [extracellular space] <-> Deoxycytidine [periplasm]
   Genes: Y7U_RS02120
   MetaNetX MNXR97208

13. Fatty acid (dodecanoate) transport via facilitated irreversible diffusion (extracellular to periplasm)
   Dodecanoate (n-C12:0) [extracellular space] -> Dodecanoate (n-C12:0) [periplasm]
   Genes: Y7U_RS12265
   MetaNetX MNXR97211

14. Deoxyuridine transport via diffusion (extracellular to periplasm)
   Deoxyuridine [extracellular space] <-> Deoxyuridine [periplasm]
   Genes: Y7U_RS02120
   MetaNetX MNXR97819

15. Doxorubicin transport via TolC system
   Doxorubicin [periplasm] + H+ [periplasm] -> Doxorubicin [extracellular space] + H+ [cytosol]
   Genes: (Y7U_RS02380 and Y7U_RS02375 and tolC [Y7U_RS15735]) or (Y7U_RS02380 and Y7U_RS12870 and tolC [Y7U_RS15735])
   MetaNetX MNXR97761

16. Fe-enterobactin transport via ton system (extracellular)
   Fe-enterobactin [extracellular space] + H+ [periplasm] -> Fe-enterobactin [periplasm] + H+ [cytosol]
   Genes: Y7U_RS03035 and (Y7U_RS06550 and Y7U_RS15585 and Y7U_RS15590)
   MetaNetX MNXR99549

17. Ferric 2,3-dihydroxybenzoylserine transport via ton system (extracellular)
   Ferric 2,3-dihydroxybenzoylserine [extracellular space] + H+ [periplasm] -> Ferric 2,3-dihydroxybenzoylserine [periplasm] + H+ [cytosol]
   Genes: (Y7U_RS04185 and (Y7U_RS06550 and Y7U_RS15585 and Y7U_RS15590)) or (Y7U_RS11265 and (Y7U_RS06550 and Y7U_RS15585 and Y7U_RS15590))
   MetaNetX MNXR99512

18. Chloramphenicol transport via TolC system
   Chloramphenicol [periplasm] + H+ [periplasm] -> Chloramphenicol [extracellular space] + H+ [cytosol]
   Genes: (Y7U_RS02380 and Y7U_RS02375 and tolC [Y7U_RS15735]) or (Y7U_RS02380 and Y7U_RS12870 and tolC [Y7U_RS15735])
   MetaNetX MNXR96809

19. Fusidic acid transport via TolC system
   Fusidic acid [periplasm] + H+ [periplasm] -> Fusidic acid [extracellular space] + H+ [cytosol]
   Genes: (Y7U_RS02380 and Y7U_RS02375 and tolC [Y7U_RS15735]) or (Y7U_RS02380 and Y7U_RS12870 and tolC [Y7U_RS15735])
   MetaNetX MNXR99718

20. Ferrichrome transport via ton system (extracellular)
   Ferrichrome [extracellular space] + H+ [periplasm] -> Ferrichrome [periplasm] + H+ [cytosol]
   Genes: Y7U_RS00765 and (Y7U_RS06550 and Y7U_RS15585 and Y7U_RS15590)
   MetaNetX MNXR99537

21. Ferroxamine transport via ton system (extracellular)
   Generic ferrioxamine-Fe-III [extracellular space] + H+ [periplasm] -> Generic ferrioxamine-Fe-III [periplasm] + H+ [cytosol]
   Genes: Y7U_RS00765 and (Y7U_RS06550 and Y7U_RS15585 and Y7U_RS15590)
   MetaNetX MNXR143102

22. Ferric-dicitrate transport via ton system (extracellular)
   Fe(III)dicitrate [extracellular space] + H+ [periplasm] -> Fe(III)dicitrate [periplasm] + H+ [cytosol]
   Genes: Y7U_RS22305 and (Y7U_RS06550 and Y7U_RS15585 and Y7U_RS15590)
   MetaNetX MNXR99509

23. Glucose transport via diffusion (extracellular to periplasm)
   D-Glucose [extracellular space] -> D-Glucose [periplasm]
   Genes: lamB [Y7U_RS20980]
   MetaNetX MNXR100188

24. Inosine transport via diffusion (extracellular to periplasm)
   Inosine [extracellular space] <-> Inosine [periplasm]
   Genes: Y7U_RS02120
   MetaNetX MNXR100849

25. Guanine transport via diffusion (extracellular to periplasm)
   Guanine [extracellular space] <-> Guanine [periplasm]
   Genes: Y7U_RS02120
   MetaNetX MNXR100465

26. Maltohexaose transport via diffusion (extracellular to periplasm) irreversible
   Maltohexaose [extracellular space] -> Maltohexaose [periplasm]
   Genes: lamB [Y7U_RS20980]
   MetaNetX MNXR101354

27. MaltopentaoseMaltotriose transport via diffusion (extracellular to periplasm) irreversible
   Maltopentaose [extracellular space] -> Maltopentaose [periplasm]
   Genes: lamB [Y7U_RS20980]
   MetaNetX MNXR101356

28. Maltotriose transport via diffusion (extracellular to periplasm) irreversible
   Maltotriose [extracellular space] -> Maltotriose [periplasm]
   Genes: lamB [Y7U_RS20980]
   MetaNetX MNXR101359

29. MaltotetraoseMaltotriose transport via diffusion (extracellular to periplasm) irreversible
   Maltotetraose [extracellular space] -> Maltotetraose [periplasm]
   Genes: lamB [Y7U_RS20980]
   MetaNetX MNXR101361

30. MaltoseMaltotriose transport via diffusion (extracellular to periplasm) irreversible
   Maltose [extracellular space] -> Maltose [periplasm]
   Genes: lamB [Y7U_RS20980]
   Rhea 33173, 33172; MetaNetX MNXR101364

31. Myo-inositol phosphate transport via diffusion (extracellular to periplasm)
   Myo-Inositol hexakisphosphate [extracellular space] -> Myo-Inositol hexakisphosphate [periplasm]
   MetaNetX MNXR101585

32. Minocycline transport via TolC system
   H+ [periplasm] + Minocycline [periplasm] -> H+ [cytosol] + Minocycline [extracellular space]
   Genes: (Y7U_RS02380 and Y7U_RS02375 and tolC [Y7U_RS15735]) or (Y7U_RS02380 and Y7U_RS12870 and tolC [Y7U_RS15735])
   MetaNetX MNXR101583

33. Hexadecanoate transport via facilitated irreversible diffusion (extracellular to periplasm)
   Hexadecanoate (n-C16:0) [extracellular space] -> Hexadecanoate (n-C16:0) [periplasm]
   Genes: Y7U_RS12265
   Rhea 45257, 45256; MetaNetX MNXR99101

34. Hexadecenoate transport via facilitated irreversible diffusion (extracellular to periplasm)
   Hexadecenoate (n-C16:1) [extracellular space] -> Hexadecenoate (n-C16:1) [periplasm]
   Genes: Y7U_RS12265
   MetaNetX MNXR99102

35. Octadecanoate transport via facilitated irreversible diffusion (extracellular to periplasm)
   Octadecanoate (n-C18:0) [extracellular space] -> Octadecanoate (n-C18:0) [periplasm]
   Genes: Y7U_RS12265
   Rhea 39807, 39808; MetaNetX MNXR99109

36. Octadecenoate (n-C18:1) transport via facilitated irreversible diffusion (extracellular to periplasm)
   Octadecenoate (n-C18:1) [extracellular space] -> Octadecenoate (n-C18:1) [periplasm]
   Genes: Y7U_RS12265
   Rhea 33658, 33655; MetaNetX MNXR99110

37. Protoheme transport irreversible out via diffusion (periplasm to extracellular)
   Protoheme [periplasm] -> Protoheme [extracellular space]
   MetaNetX MNXR102625

38. Tetracycline transport via TolC system
   H+ [periplasm] + Tetracycline [periplasm] -> H+ [cytosol] + Tetracycline [extracellular space]
   Genes: (Y7U_RS02380 and Y7U_RS02375 and tolC [Y7U_RS15735]) or (Y7U_RS02380 and Y7U_RS12870 and tolC [Y7U_RS15735])
   MetaNetX MNXR104977

39. Tetradecenoate transport via facilitated irreversible diffusion (extracellular to periplasm)
   Tetradecenoate (n-C14:1) [extracellular space] -> Tetradecenoate (n-C14:1) [periplasm]
   Genes: Y7U_RS12265
   MetaNetX MNXR99096

40. Tetradecanoate transport via facilitated irreversible diffusion (extracellular to periplasm)
   Tetradecanoate (n-C14:0) [extracellular space] -> Tetradecanoate (n-C14:0) [periplasm]
   Genes: Y7U_RS12265
   MetaNetX MNXR99092

41. Uridine transport via diffusion (extracellular to periplasm)
   Uridine [extracellular space] <-> Uridine [periplasm]
   Genes: Y7U_RS02120
   MetaNetX MNXR105165

42. Fe(III)hydroxamine transport via ton system (extracellular)
   Fe(III)hydroxamate [extracellular space] + H+ [periplasm] -> Fe(III)hydroxamate [periplasm] + H+ [cytosol]
   Genes: Y7U_RS00765 and (Y7U_RS06550 and Y7U_RS15585 and Y7U_RS15590)
   MetaNetX MNXR99521

43. Novobiocin transport via diffusion (extracellular to periplasm)
   Novobiocin [extracellular space] <-> Novobiocin [periplasm]
   Genes: none (spontaneous)
   Rhea 35178, 35176; MetaNetX MNXR102008

44. Novobiocin transport via TolC system
   H+ [periplasm] + Novobiocin [periplasm] -> H+ [cytosol] + Novobiocin [extracellular space]
   Genes: (Y7U_RS02380 and Y7U_RS02375 and tolC [Y7U_RS15735]) or (Y7U_RS02380 and Y7U_RS12870 and tolC [Y7U_RS15735])
   MetaNetX MNXR102009

45. Rifampin transport via diffusion (extracellular to periplasm)
   Rifampin [extracellular space] <-> Rifampin [periplasm]
   Genes: none (spontaneous)
   Rhea 35234, 35231; MetaNetX MNXR104014

46. Rifampin transport via TolC system
   H+ [periplasm] + Rifampin [periplasm] -> H+ [cytosol] + Rifampin [extracellular space]
   Genes: (Y7U_RS02380 and Y7U_RS02375 and tolC [Y7U_RS15735]) or (Y7U_RS02380 and Y7U_RS12870 and tolC [Y7U_RS15735])
   MetaNetX MNXR104015